XRCC5 (X-ray repair complementing defective repair in Chinese hamster cells 5 (double-strand-break rejoining))
Signalling relations curated in SPIKE. Organism: Homo sapiens.

Member of: Ku heterodimer (Ku-70-ku-80) (complex)
Downstream: XRCC5 activates (+) DDB1-2-CUL4A by physical interaction, acting on DDB2 [Takedachi 2010, PMID 20368362]
Downstream: XRCC5 activates (+) ATRIP by physical interaction [Branzei 2008, PMID 18285803]
Downstream: XRCC5 activates (+) PRKDC by physical interaction [Branzei 2008, PMID 18285803]
Interacts with: DBP [PMID 15140983]; APLF [PMID 17396150]; MAP2K4 (IP) [PMID 16319174]; NFKB2 (Y2H) [PMID 14743216, 17145710]; TERF2IP (Y2H) [PMID 17145710]; RBM14 (IP) [PMID 16713569]; PRKDC [PMID 18285803]; Importin alpha [PMID 12867423]; MAPK8 (IP) [PMID 16319174]; HOXB7 (IP) [PMID 17308091]; WRN (Y2H) [PMID 14734561, 17145710]; TCF7L2 (Y2H) [PMID 17145710]; XRCC6 (Y2H) [PMID 11493912, 17145710]; PARP1 (Y2H) [PMID 17145710]; CDH1 (Y2H) [PMID 17145710]